Candidate Homo sapiens genes, from OCR of the figure and alias matching: LTA, SI, CA1, FAS, INS, INSR, TSC2, RHEB, BAD

Caption: KEGG pathway analysis. A. Ribosome assembly. B. Insulin signalling pathway. Compared with the same genes in 23SSI, the up- and down-regulated genes are indicated with red and green colour in 23DSI, respectively.
Paper: Novel expression profiles of microRNAs suggest that specific miRNAs regulate gene expression for the sexual maturation of female Schistosoma japonicum after pairing. Jun Sun, et al. Parasit Vectors. 2014;7:177-177. PMC4021575, F3
Pathway figure: Ribosome assembly and Insulin signalling pathway
